# NPVF
Organism: Homo sapiens
Protein name: Pro-FMRFamide-related neuropeptide VF

Receptors in cell-cell communication lists:
1. NPFFR1 (Neuropeptide FF receptor 1): listed by CellChatDB (via LIANA), CellChatDB v2, CellPhoneDB (via LIANA), CellTalkDB, Cellinker (via LIANA), ConnectomeDB2025, Guide to Pharmacology (via LIANA), HPMR (via LIANA), LIANA consensus, LRdb, NicheNet v1, NicheNet v2, OmniPath ligrecextra, Pavlicev 2017, Ramilowski 2015, connectomeDB2020, iTALK; NPVF signalling; secreted signaling; secreted ligand; literature supported; stimulation; PMID 29106375, 11024015, 12242085, 12421602, 17337079, 11481330
2. NPFFR2 (Neuropeptide FF receptor 2): listed by Baccin 2019 (via LIANA), CellChatDB (via LIANA), CellChatDB v2, CellTalkDB, Cellinker (via LIANA), ConnectomeDB2025, LIANA consensus, LRdb, NicheNet v1, NicheNet v2, OmniPath ligrecextra, Pavlicev 2017, Ramilowski 2015, connectomeDB2020, iTALK; NPVF signalling; secreted signaling; secreted ligand; literature supported; stimulation; PMID 29106375, 12242085, 12421602, 11481330